RHEA:89579: (4Z,7Z,10Z,13Z,16Z,19Z)-docosahexaenoate + O2 = (11R)-hydroperoxy-(4Z,7Z,9E,13Z,16Z,19Z)-docosahexaenoate

Left side:
- (4Z,7Z,10Z,13Z,16Z,19Z)-docosahexaenoate: CHEBI:77016; formula C22H31O2, charge -1; SMILES CC/C=C\C/C=C\C/C=C\C/C=C\C/C=C\C/C=C\CCC(=O)[O-]
- O2 [dioxygen]: CHEBI:15379; formula O2, charge 0; SMILES O=O
Right side:
- (11R)-hydroperoxy-(4Z,7Z,9E,13Z,16Z,19Z)-docosahexaenoate [11(R)-HPDHE(1-)]: CHEBI:747870; formula C22H31O4, charge -1
Status: approved, chemically balanced.

Literature: PMID:26438098
